MNXR196628: reaction in the MetaNetX namespace

Reaction: dibenzoylmethane + H(+) = 2,5,7-trihydroxy-2-(4-hydroxyphenyl)-2,3-dihydro-4H-chromen-4-one
Mass and charge balanced.

The same reaction in each source database:
- ModelSEED rxn45803: 2-hydroxynaringenin = dibenzoylmethane
